Glycan: (Gal)5 (GlcNAc)5 (LFuc)1 (Man)3
KEGG glycan G03862

Properties:
* Mass: 2477.3
* Composition: (Gal)5 (GlcNAc)5 (LFuc)1 (Man)3

Cross-references:
* CCSD
* GlyTouCan: G77608VQ
* JCGGDB: JCGG-STR010515
